Transcription factor: ZBTB7A (zinc finger and BTB domain containing 7A)
Organism: Homo sapiens
Source: CollecTRI
Content: signed transcription factor to target gene interactions collected from curated and text-mined resources

Activated targets (4):
- MAPK11 (mitogen-activated protein kinase 11): ExTRI, NTNU curated; PMID 23807508
- SELE (selectin E): GEREDB; PMID 15917220
- FASN (fatty acid synthase): ExTRI, GEREDB, NTNU curated; PMID 18682402
- SREBF1 (sterol regulatory element binding transcription factor 1): GEREDB; PMID 18682402

Repressed targets (13):
- PFKP (phosphofructokinase, platelet): TRRUST; PMID 25184678
- E2F4 (E2F transcription factor 4): ExTRI, NTNU curated; PMID 18368381, 22447046
- MYC (MYC proto-oncogene, bHLH transcription factor): GEREDB, TRRUST; PMID 17189472
- ADH5 (alcohol dehydrogenase 5 (class III), chi polypeptide): ExTRI, GEREDB; PMID 12004059, 17595526
- MIA (MIA SH3 domain containing): NTNU curated; PMID 23727861
- CDKN1A (cyclin dependent kinase inhibitor 1A): ExTRI, GEREDB; PMID 19244234, 19471103, 23658227
- CDKN2A (cyclin dependent kinase inhibitor 2A): ExTRI, GEREDB, NTNU curated, SIGNOR, TRRUST; PMID 15662416, 17189472, 18596985, 19244234, 24382891
- CCNA2 (cyclin A2): ExTRI, GEREDB; PMID 14701838, 18368381
- FOS (Fos proto-oncogene, AP-1 transcription factor subunit): GEREDB, TRRUST; PMID 17189472
- RB1 (RB transcriptional corepressor 1): ExTRI, GEREDB; PMID 18801742, 23727861
- PKM (pyruvate kinase M1/2): ExTRI, TRRUST; PMID 25184678
- SPRY1 (sprouty RTK signaling antagonist 1): ExTRI, NTNU curated; PMID 23355454
- COMP (cartilage oligomeric matrix protein): ExTRI, NTNU curated; PMID 15337766, 17485346

Targets with no sign in the literature, counted as activated by default (20):
- ELN (elastin): ExTRI; PMID 11691585
- DUSP1 (dual specificity phosphatase 1): ExTRI; PMID 18460465
- HCFC1 (host cell factor C1): ExTRI; PMID 18391022
- MMP14 (matrix metallopeptidase 14): ExTRI; PMID 21176152
- ADRA1D (adrenoceptor alpha 1D): ExTRI; PMID 11691585
- SLC2A3 (solute carrier family 2 member 3): ExTRI; PMID 25184678
- MDM2 (MDM2 proto-oncogene): ExTRI; PMID 17907153
- MBD3 (methyl-CpG binding domain protein 3): ExTRI; PMID 23658227
- SP1 (Sp1 transcription factor): ExTRI; PMID 18368381
- MMP9 (matrix metallopeptidase 9): ExTRI; PMID 18460465
- IL5 (interleukin 5): ExTRI; PMID 409110, 4965008
- BCL2L11 (BCL2 like 11): ExTRI; PMID 19853566, 22754333
- NFKBIA (NFKB inhibitor alpha): ExTRI; PMID 23054188
- INS (insulin): ExTRI; PMID 23027183, 23911422
- RELA (RELA proto-oncogene, NF-kB subunit): ExTRI; PMID 23054188
- ZBTB7A (zinc finger and BTB domain containing 7A): ExTRI; PMID 17485346, 18355317, 18368381, 19723341, 22447046, 23027183
- GHRHR (growth hormone releasing hormone receptor): ExTRI; PMID 19723341
- CDK2 (cyclin dependent kinase 2): ExTRI, NTNU curated; PMID 22447046
- ACVR1 (activin A receptor type 1): ExTRI; PMID 24047559
- NRIP1 (nuclear receptor interacting protein 1): ExTRI; PMID 23071095
